IolR regulon
Thermoanaerobacter tengcongensis MB4, RegPrecise 3

Biological process: Inositol utilization
Regulator family: LacI
Regulator locus tag: TTE1952
Regulog: IolR - Thermoanaerobacterales
Regulator type: Transcription factor
Regulation mode: repressor
Size: 7 genes in 1 operons
Method: comparative genomics reconstruction; positions are relative to the first gene's start codon

Regulated operons:
- iolR-iolG2-iolG1-iolE-iolI-iolT-gyaR. Site: TTATGTAATCTGTTACATAG at -30 (score 6.2). Genes: iolR (TTE1952): Predicted inositol utilization transcriptional regulator IolR, LacI family; iolG2 (TTE1951): Myo-inositol 2-dehydrogenase 1 (EC 1.1.1.18); iolG1 (TTE1950): Myo-inositol 2-dehydrogenase (EC 1.1.1.18); iolE (TTE1949): Inosose dehydratase (EC 4.2.1.44); iolI (TTE1948): Inosose isomerase (EC 5.3.99.-); iolT (TTE1947): Putative myo-inositol transporter; gyaR (TTE1946): Putative glyoxylate reductase (EC 1.1.1.26).
